# UgpR regulon

Organism: Thermosipho melanesiensis BI429
Source: RegPrecise 3
Regulator type: Transcription factor
Regulation mode: repressor
Size: 3 genes in 1 operons
Method: comparative genomics reconstruction; positions are relative to the first gene's start codon

Regulated operons:
Operon ugpR-TM1852-aglA
  Site: AATTGTAAACGCTTACAAAG at -34 (score 6.2)
  ugpR (Tmel_0763): Predicted regulator of alpha-mannoside utilization, LacI family
  TM1852 (Tmel_0764): Predicted glycosylase, COG2152
  aglA (Tmel_0765): Maltodextrin glucosidase (EC 3.2.1.20)

Biological process: Possibly alpha-mannosides utilization
Regulator family: LacI
Regulator locus tag: Tmel_0763
Regulog: UgpR - Thermotogales
